EC 4.2.1.142: 5'-oxoaverantin cyclase (BRENDA)
Reaction: 5'-oxoaverantin = (1'S,5'S)-averufin + H2O
Class: Lyases > Carbon-oxygen lyases > Hydro-lyases
Synonyms: OAVN cyclase, VBS, versicolorin B synthase
BRENDA pathways: aflatoxin biosynthesis
MetaCyc pathways: (1'S,5'S)-averufin biosynthesis

Sakuno, E.; Yabe, K.; Nakajima, H. Involvement of two cytosolic enzymes and a novel intermediate, 5-oxoaverantin, in the pathway from 5-hydroxyaverantin to averufin in aflatoxin biosynthesis (2003), Appl. Environ. Microbiol., 69, 6418-6426.
Organisms: Aspergillus parasiticus, Aspergillus parasiticus NIAH-26
Substrates and products: 5'-oxoaverantin -> (2'S,5'S)-averufin + H2O (i.e. 1,3,6,8-tetrahydroxy-2-[(1S)-1-hydroxy-5-oxohexyl]anthracene-9,10-dione; product: i.e. 7,9,11-trihydroxy-2-methyl-3,4,5,6-tetrahydro-2,6-epoxy-2H-anthra[2,3-b]oxocin-8,13-dione) [Aspergillus parasiticus, Aspergillus parasiticus NIAH-26]
Cofactors: no requirement for NAD(H) or NADP(H) [Aspergillus parasiticus]
KM: 0.02 mM for 5'-oxoaverantin (pH 7.5, 30°C) [Aspergillus parasiticus]
Specific activity: 0.0836 µmol/min/mg (pH 7.5, 30°C) [Aspergillus parasiticus]
Localisation: cytosol [Aspergillus parasiticus]
Subunits: dimer (2 * 79000, SDS-PAGE) [Aspergillus parasiticus]
Molecular weight: 79000 Da (2 * 79000, SDS-PAGE) [Aspergillus parasiticus]; 158000 Da (gel filtration) [Aspergillus parasiticus]
pH optimum: 6-7 [Aspergillus parasiticus]
Temperature optimum: 25-45 °C (broad) [Aspergillus parasiticus]
Names used: OAVN cyclase [Aspergillus parasiticus]

Sakuno, E.; Wen, Y.; Hatabayashi, H.; Arai, H.; Aoki, C.; Yabe, K.; Nakajima, H. Aspergillus parasiticus cyclase catalyzes two dehydration steps in aflatoxin biosynthesis (2005), Appl. Environ. Microbiol., 71, 2999-3006.
Organisms: Aspergillus parasiticus, Aspergillus parasiticus NRRL 2999
Protein: aflK (Q12062) (VBS) [Aspergillus parasiticus, Aspergillus parasiticus NRRL 2999]
Substrates and products: 5'-oxoaverantin -> (2'S,5'S)-averufin + H2O (i.e. 1,3,6,8-tetrahydroxy-2-[(1S)-1-hydroxy-5-oxohexyl]anthracene-9,10-dione; product: i.e. 7,9,11-trihydroxy-2-methyl-3,4,5,6-tetrahydro-2,6-epoxy-2H-anthra[2,3-b]oxocin-8,13-dione) [Aspergillus parasiticus, Aspergillus parasiticus NRRL 2999]; in addition, enzyme catalyzes the conversion of versiconal to versicolorin B, reaction of EC 4.2.1.143, versicolorin B synthase [Aspergillus parasiticus, Aspergillus parasiticus NRRL 2999]
Function: physiological function (enzyme is involved in aflatoxin biosynthesis. A deletion mutant accumulates large amounts of 5'-oxoaverantin, 5'-hydroxyaverantin, averantin, (2'S,5'S)-averufin, and averufanin in the mycelium, leading to bright orange colour) [Aspergillus parasiticus]
Variants: truncation of the N-terminal 41-amino-acid region may not affect the substrate specificity [Aspergillus parasiticus]
Cloning: expression in Pichia pastoris [Aspergillus parasiticus]
Names used: VBS [Aspergillus parasiticus]; versicolorin B synthase [Aspergillus parasiticus]